Pathway figure: Tumor-host signaling interaction reveals a systemic, age-dependent splenic immune influence on tumor development
Paper: Tumor-host signaling interaction reveals a systemic, age-dependent splenic immune influence on tumor development. Afshin Beheshti, et al. Oncotarget. 2015 Nov 3;6(34):35419-35432. PMC4742115, F5
Automatic matches of the figure's words to Homo sapiens gene names (unchecked): MICE, APOE, CLEC2D, SFRP1, EFNB1, TCF21, TGM2, SI
Automatic matches of the figure's words to Mus musculus gene names (unchecked): Apoe, Clec2d, Sfrp1, Efnb1, Tcf21, Tgm2, Hoxb

Caption: A. – C. & E. – G. Gene network analysis for key genes involved in age-dependent splenic changes for old mice compared to all other age groups. Pathway analysis was done with Ingenuity Pathway Analysis (IPA) software. IFNG, IL5, and TNF were added to the network to provide relations and connections between all genes. Predicted activity due to other genes is also shown for these two genes. Log2 fold changes to the gene expression were used to obtain different shades of green for regulation levels for 1.2 fold change in down-regulated genes, while different shades of red depict regulation levels for 1.2 fold change in up-regulated genes. The darker the shade of green or red, the greater the fold change. D. & H. A schematic of the significant genes (Table 4), determined to be key in regulating many functions at older ages, illustrating the balance between the tumor promoters (text in yellow) and tumor suppressors (text in white and underlined) with the Log2 fold change color coded as before. Genes that have no determined effect on tumor progression appear in white text.
